Target: IRF9+STAT3
Organism: Homo sapiens
Identifier: complex of P40763_Q00978

Regulation collected from pathway and interaction resources:
- Signalling regulators without a cited paper, each activates IRF9+STAT3: JAK1, JAK2, JAK3, TYK2 [KEGG-MEDICUS]

Intercellular roles and location: intracellular